Subolesin/Akirin function in immune response pathways
Functional Evolution of Subolesin/Akirin. Sara Artigas-Jerónimo, et al. Front Physiol. 2018;9:1612. PMC6277881, FIGURE 4

Model for Subolesin/Akirin function in immune response pathways. A simplified annotation of the downstream components of the arthropod IMD and mammalian TNF/TLR pathways (; ; ; ; ). (A) After activation of the arthropod IMD pathway, the TGF-β (TAK1), Tak1-binding protein 2 (TAB2) and the I-KB kinase (IKK) complex are recruited, which leads to phosphorylation of the NF-κB transcription factor, Relish. After phosphorylation, the N-terminal domain of Relish (N-Rel) is cleaved by Caspase-8 homolog Dredd or a similar Caspase and is translocated to the nucleus. Subolesin/Akirin may be post-translationally modified and translocated to the nucleus. In the nucleus, N-Rel interacts with Subolesin/Akirin through unknown proteins to drive the production of anti-microbial peptides and other effector genes. In ticks, N-Rel and Subolesin may be reciprocally regulated. (B) In mammals, the activation of the TNF/TLR signaling pathways also results in the recruitment of the TAB2-TAK1 and IKK complexes, which results in the phosphorylation of the inhibitory regulator of NF-kB, IkB, resulting in the NF-kB translocation to the nucleus. As in arthropods, Akirin2 may be post-translationally modified and translocated to the nucleus. Once in the nucleus, NF-kB interacts with Akirin2 through unknown proteins for the activation of gene expression. In both arthropods and mammals, Subolesin/Akirin are involved in the regulation of genes that are Relish/NF-kB independent.

Possible Homo sapiens genes, matched automatically to the figure's text: TNF, TAB2, AKIRIN2
